Text mining of the figure suggests these Homo sapiens genes: GPR162

Caption: Arachidonic acid metabolism produces bioactive lipid signalling molecules known as eicosanoids: Upon cellular stimulation, phospholipase A2 induces the release of free fatty acids (FFAs), mostly arachidonic acid (AA), from the lipid bilayer of the nucleus. The released AA is metabolised by one of three different enzymatic pathways into the bioactive lipid signalling molecules, known as eicosanoids. 5-lipoxygenase (LO) metabolises AA to 5-HETE, LTB4 and the cysteinyl leukotrienes (LTC4, LTD4 and LTE4), 12-LO metabolises AA to 12-HETE. Both isoforms of 15-LO metabolise AA to 15-HETE and to a lesser extent 12-HETE. Cytochrome P450 metabolises AA to 19-/20-HETE but mostly epoxides. Cyclooxygenase (COX)-1 and 2 metabolises AA to thromboxane A2 or a series of prostaglandins (PGD2, PGE2, PGF2, PGH2 and PGI2).
Paper: Cross-Talk between Cancer Cells and the Tumour Microenvironment: The Role of the 5-Lipoxygenase Pathway. Gillian Y. Moore, et al. Int J Mol Sci. 2017 Feb;18(2):236. PMC5343774, F1
Pathway figure: Cross-Talk between Cancer Cells and the Tumour Microenvironment: The Role of the 5-Lipoxygenase Pathway
